The inverse relationship between Wnt/Beta-catenin signaling and HIV replication
Role of β-Catenin/TCF-4 Signaling in HIV Replication and Pathogenesis: Insights to Informing Novel Anti-HIV Molecular Therapeutics. Lisa J. Henderson, et al. J Neuroimmune Pharmacol. ;6(2):10.1007/s11481-011-9266-7. PMC3836044, F4

Model of the inverse relationship between Wnt/β-catenin signaling and HIV replication. When the Wnt/β-catenin pathway is active, HIV replication is inhibited in astrocytes, peripheral blood lymphocytes (PBLs), and monocytes/macrophages. When β-catenin signaling is inactive or suppressed, as occurs when monocytes differentiate into macrophages or astrocytes are exposed to IFNγ, HIV replication is enhanced

Automatic matches of the figure's words to Homo sapiens gene names (unchecked): WNT1, WNT8B, WNT5A, WNT2, WNT9B, WNT3, WNT8A, WNT3A, WNT7A, WNT7B, WNT5B, WNT16, WNT2B, WNT4, CTNNB1, WNT10B, WNT6, WNT10A, WNT9A, WNT11
